Methane metabolism in Escherichia coli
Subsystem of Kim2021 - Development of a Genome-Scale Metabolic Model and Phenome Analysis of the Probiotic Escherichia coli Strain Nissle 1917 (BioModels BIOMD0000001062), a genome-scale metabolic model of Escherichia coli. It holds 19 reactions and 25 genes.
The model assigns no subsystems; reactions are grouped by the KEGG pathway of their KEGG reaction, so a group may be only a fragment of its pathway.

1. Acetyl-CoA synthetase (ACS), EC 6.2.1.1
   Acetate + ATP + CoA -> AMP + Acetyl-CoA + Diphosphate  (cytosol)
   Genes: acs

2. Phosphotransacetylase (PTAr), EC 2.3.1.8
   Acetyl-CoA + Phosphate <-> Acetyl phosphate + CoA  (cytosol)
   Genes: pta or eutD

3. Acetate kinase (ACKr), EC 2.7.2.15, 2.7.2.1
   Acetate + ATP <-> Acetyl phosphate + ADP  (cytosol)
   Genes: ackA or tdcD

4. Fructose-bisphosphate aldolase (FBA), EC 4.1.2.13
   D-Fructose 1,6-bisphosphate <-> Glyceraldehyde 3-phosphate + Dihydroxyacetone phosphate  (cytosol)
   Genes: fbaA or fbaB

5. Phosphoenolpyruvate synthase (PPS), EC 2.7.9.2
   ATP + H2O + Pyruvate -> AMP + 2 H+ + Phosphoenolpyruvate + Phosphate  (cytosol)
   Genes: ppsA

6. Enolase (ENO), EC 4.2.1.11
   D-Glycerate 2-phosphate <-> H2O + Phosphoenolpyruvate  (cytosol)
   Genes: eno

7. Phosphoenolpyruvate carboxylase (PPC), EC 4.1.1.31
   CO2 + H2O + Phosphoenolpyruvate -> H+ + Oxaloacetate + Phosphate  (cytosol)
   Genes: ppc

8. Malate dehydrogenase (MDH), EC 1.1.1.37, 1.1.1.299
   L-Malate + NAD+ <-> H+ + NADH + Oxaloacetate  (cytosol)
   Genes: mdh

9. Hydroxypyruvate reductase (NADH) (HPYRRx), EC 1.1.1.26, 1.1.1.29, 1.1.1.81
   H+ + Hydroxypyruvate + NADH -> (R)-Glycerate + NAD+  (cytosol)
   Genes: ghrA or ghrB

10. Glycerate kinase (GLYCK2), EC 2.7.1.31, 2.7.1.165
   ATP + (R)-Glycerate -> D-Glycerate 2-phosphate + ADP + H+  (cytosol)
   Genes: garK

11. Phosphoglycerate mutase (PGM), EC 5.4.2.1, 5.4.2.11, 5.4.2.12
   D-Glycerate 2-phosphate <-> 3-Phospho-D-glycerate  (cytosol)
   Genes: gpmA or gpmM

12. Phosphoglycerate dehydrogenase (PGCD), EC 1.1.1.95
   3-Phospho-D-glycerate + NAD+ -> 3-Phosphohydroxypyruvate + H+ + NADH  (cytosol)
   Genes: serA

13. Phosphoserine transaminase (PSERT), EC 2.6.1.52
   3-Phosphohydroxypyruvate + L-Glutamate -> O-Phospho-L-serine + 2-Oxoglutarate  (cytosol)
   Genes: serC

14. Phosphoserine phosphatase (L-serine) (PSP_L), EC 3.1.3.3
   H2O + O-Phospho-L-serine -> Phosphate + L-Serine  (cytosol)
   Genes: serB

15. Glycine hydroxymethyltransferase, reversible (GHMT2r), EC 2.1.2.1
   L-Serine + 5,6,7,8-Tetrahydrofolate <-> Glycine + H2O + 5,10-Methylenetetrahydrofolate  (cytosol)
   Genes: glyA

16. Phospho-L-serine phosphatase (periplasmic) (PSP_Lpp), EC 3.1.3.3
   H2O + O-Phospho-L-serine -> Phosphate + L-Serine  (periplasm)
   Genes: aphA or phoA

17. Formaldehyde dehydrogenase (FALDH2), EC 1.1.1.284
   Hydroxymethylglutathione + NAD+ <-> S-Formylglutathione + H+ + NADH  (cytosol)
   Genes: frmA

18. S-Formylglutathione hydralase (SFGTHi), EC 3.1.2.12
   S-Formylglutathione + H2O -> Formate + Reduced glutathione + H+  (cytosol)
   Genes: yeiG or frmB

19. Formaldehyde glutathione ligase (spontaneous) (FALGTHLs), EC 4.4.1.22
   Formaldehyde + Reduced glutathione <-> Hydroxymethylglutathione  (cytosol)
   Genes: none (spontaneous)